Organism: Homo sapiens
Source: GPCRdb, functional category of intercellular communication
Parent category: receptor

Members (3):
TAS1R1, TAS1R2, TAS1R3

Category: class c glutamate sensory taste 1